EC 2.7.11.12, cGMP-dependent protein kinase (SABIO-RK enzyme)
Other names: ATP:protein phosphotransferase (cGMP-dependent); 3':5'-cyclic GMP-dependent protein kinase; cGMP-dependent protein kinase Ibeta; guanosine 3':5'-cyclic monophosphate-dependent protein kinase; PKG; PKG 1alpha; PKG 1beta; PKG II; STK23
Class: Transferases > Transferring phosphorous-containing groups > Protein-serine/threonine kinases

Reactions measured:
- ATP + Peptide <-> ADP + Phosphopeptide
- ATP + Sox-AKT-tide peptide <-> ADP + phosphorylated Sox-AKT-tide peptide
- ATP + Kemptide <-> ADP + Phosphokemptide